# SOX11 (SRY-box transcription factor 11)

Organism: Homo sapiens
Source: OmniPath curated transcription factor targets

Targets, with the resources that list them (2):
- SPAST (spastin): CollecTRI, DoRothEA, ExTRI, NTNU.Curated, SIGNOR, TRRUST; PMID 22574173
- TUBB3 (tubulin beta 3 class III): CollecTRI, DoRothEA, ExTRI, GEREDB, NTNU.Curated, TRRUST; PMID 21124928
